# yicR-rpmBG-mutM

Organism: Escherichia coli K-12 MG1655
Source: RegulonDB 14.5
Location: 3810343-3812559, reverse strand
Promoter sequences: the transcription start is the capital letter

Genes in order:
1. yicR (b3638): RadC-like JAB domain-containing protein YicR
2. rpmB (b3637): 50S ribosomal subunit protein L28
3. rpmG (b3636): 50S ribosomal subunit protein L33
4. mutM (b3635): DNA-formamidopyrimidine glycosylase

Transcription units:
- yicR, rpmB, rpmG, mutM, from promoter yicRp, start -18 from yicR, sequence gctttccaggattgaaaactggccgtcgatttaacgaaacggctatgacaggatgcgagcAccacaaaggaggtgaaggtg. Strong evidence, PMID 10400579, 12754220.
- mutM, from promoter mutMp (sigma32), start -23 from mutM, sequence taacaaaaaacctcgctccggcggggttttttgttatctgcttgcccccatattgactgcAtctgttcattcctggagatg. Strong evidence, PMID 10400579.
- rpmB, rpmG, mutM, from promoter rpmBp, start -321 from rpmB, sequence cttgcacataatcacccttcgggttgtgctgaacccagtaaagcggataaactcattactGaacggataataaagagttgt; repressed by DksA-ppGpp. Strong evidence, PMID 10400579, 12754220.
- yicR, rpmB, rpmG, from promoter yicRp, start -18 from yicR, sequence gctttccaggattgaaaactggccgtcgatttaacgaaacggctatgacaggatgcgagcAccacaaaggaggtgaaggtg; ends at a mapped terminator. Weak evidence, PMID 10400579, 12754220.
- mutM. Strong evidence, PMID 10400579.
- rpmB, rpmG, from promoter rpmBp, start -321 from rpmB, sequence cttgcacataatcacccttcgggttgtgctgaacccagtaaagcggataaactcattactGaacggataataaagagttgt; repressed by DksA-ppGpp; ends at a mapped terminator. Unrated evidence, PMID 9098043, 12754220.
